(R)-Hemiketal (cpd19622) in ModelSEED biochemistry

formula C16H15O5RS, charge 0; SMILES *SC(=O)C[C@H]1Cc2cc3cccc(O)c3c(O)c2C(C)(O)O1

KEGG C18357

Formed in:
- (R)-Chiral alcohol <=> (R)-Hemiketal (rxn16159)
Consumed in:
- (R)-Hemiketal <=> H2O + (R)-DNPA (rxn16160)